hsa-miR-5572
Homo sapiens, miRTarBase

Content: experimentally tested microRNA to target interactions; genes are those of the organism named

Repressed targets with strong evidence (1):
- SLC30A3 (solute carrier family 30 member 3): Luciferase reporter assay, Western blotting, Microarray, qRT-PCR; PMID 32599739

Weak evidence from HITS-CLIP, PMID 19536157 (6):
HLX, RPTN, CACNB2, NUP42, GDE1, ZNF281

Weak evidence from HITS-CLIP, PMID 21572407 (1):
- APOL4 (apolipoprotein L4)

Weak evidence from HITS-CLIP, PMID 23313552 (4):
APOL6, HBS1L, MEAF6, MINK1

Weak evidence from HITS-CLIP, PMID 23824327 (13):
CNBP, GK5, THBS2, FGF19, FAM151B, NMNAT2, POMGNT1, RPH3AL, PHF7, ARPC1B, PER1, MSI1, P3H2

Weak evidence from HITS-CLIP, PMID 24906430 (2):
- GLI2 (GLI family zinc finger 2)
- MAPK10 (mitogen-activated protein kinase 10)

Weak evidence from HITS-CLIP, PMID 28735896 (1):
SNW1

Weak evidence from PAR-CLIP, PMID 20371350 (3):
- IL21R (interleukin 21 receptor)
- RPL18A (ribosomal protein L18a)
- ZNF215 (zinc finger protein 215)

Weak evidence from PAR-CLIP, PMID 21572407 (1):
SRPRA

Weak evidence from PAR-CLIP, PMID 22012620 (3):
- SCIN (scinderin)
- TRIM71 (tripartite motif containing 71)
- USP44 (ubiquitin specific peptidase 44)

Weak evidence from PAR-CLIP, PMID 22100165 (3):
CNKSR3, DRAXIN, HOXD9

Weak evidence from PAR-CLIP, PMID 23446348 (8):
H1-5, BAG5, PAQR3, H3-4, YIPF4, H2AC21, DNAJC8, DYNAP

Weak evidence from PAR-CLIP, PMID 23592263 (17):
PRRC2B, PGPEP1, MARCKSL1, MAX, TNRC6A, MDM4, RAC1, CCDC6, TMED10, UBE2S, NAA50, ACTB, CSTF2, LCOR, HDGF, WNT10B, IGF1R

Weak evidence from PAR-CLIP, PMID 26701625 (9):
MLX, TNRC18, HOXB6, RHOC, PDLIM5, C8orf58, CCND1, CDKN1A, MEF2D

Weak evidence from PAR-CLIP, PMID 27292025 (6):
CRK ERCC1 FIBCD1 GSTO1 MICAL2 RAB5C
